# PRDM15
Organism: Homo sapiens
Identifier: P57071
Protein name: PR domain zinc finger protein 15

Regulation collected from pathway and interaction resources:
- Signalling regulators without a cited paper, each activates PRDM15: ESR1, FOXA1 [Wang]

Intercellular roles and location: intracellular